Caption: Sterol biosynthetic pathway, with proposed modifications for anoxic operation. In eukaryotes, the oxygen-dependent steps include the conversion of squalene to squalene epoxide, and the removal of two methyl groups on the C4 carbon and one on the C14 carbon (indicated by faint circles). As indicated by the faint dotted circles, we suggest that an ancestral anaerobic eukaryote may have directly done the initial cyclization reaction on squalene rather than its epoxide, in the fashion of many bacterial squalene–hopane cyclase (SHC) enzymes that will cyclize either form. The C3 hydroxyl (if it was really there in Archaean time) could be added after the cyclization reaction as described in the text. Similarly, a variety of demethylation reactions are known from sulphate-reducing organisms that could, in principle, remove the three methyl groups from lanosterol to form ergosterol (not shown), which is the simplest sterol from which eukaryotes can grow anaerobically.
Paper: Palaeoproterozoic ice houses and the evolution of oxygen-mediating enzymes: the case for a late origin of photosystem II. Joseph L Kirschvink, et al. Philos Trans R Soc Lond B Biol Sci. 2008 Aug 27;363(1504):2755-2765. PMC2606766, F3
Pathway figure: Sterol biosynthetic pathway, with proposed modifications for anoxic operation
